Reactions with no subsystem in Neotibicen canicularis (part 1 of 2)
Subsystem of Ankrah2018 - The cost of metabolic interactions in symbioses between insects and bacteria with reduced genomes  cicada symbiosis (BioModels MODEL1806250005), a genome-scale metabolic model of Neotibicen canicularis. It holds 352 reactions.

- NAD+ + 2 H2O + 1-Pyrroline-5-carboxylate → L-Glutamate + H+ + NADH in the sulcia. 1-pyrroline-5-carboxylate dehydrogenase, no gene assigned. Closed in the default model.
- L-Glutamate + 2 H+ + NADH → L-Glutamate 5-semialdehyde + NAD+ + H2O in the sulcia. Glutamate 5 semialdehyde dehydrogenase, no gene assigned. Closed in the default model.
- L-Glutamate + Acetyl-CoA → H+ + CoA + N-Acetyl-L-glutamate in the sulcia. N-acetylglutamate synthase, no gene assigned.
- ATP + N-Acetyl-L-glutamate → ADP + N-Acetyl-L-glutamyl 5-phosphate in the sulcia. acetylglutamate kinase, no gene assigned.
- H+ + N-Acetyl-L-glutamyl 5-phosphate + NADPH ⇌ Phosphate + N-Acetyl-L-glutamate 5-semialdehyde + NADP+ in the sulcia. N-acetyl-g-glutamyl-phosphate reductase, no gene assigned.
- L-Glutamate + N-Acetyl-L-glutamate 5-semialdehyde ⇌ N2-Acetyl-L-ornithine + 2-Oxoglutarate in the sulcia. acetylornithine transaminase, no gene assigned.
- H2O + N2-Acetyl-L-ornithine → Acetate + Ornithine in the sulcia. acetylornithine deacetylase, no gene assigned.
- ADP + Acetyl phosphate ⇌ ATP + Acetate in the sulcia. acetate kinase, no gene assigned.
- Carbamoyl phosphate + Ornithine ⇌ H+ + Phosphate + L-Citrulline in the sulcia. ornithine carbamoyltransferase, no gene assigned.
- ATP + L-Citrulline + L-Aspartate → H+ + AMP + N(omega)-(L-Arginino)succinate + Diphosphate in the sulcia. argininosuccinate synthase, no gene assigned.
- N(omega)-(L-Arginino)succinate ⇌ L-Arginine + Fumarate in the sulcia. argininosuccinate lyase, no gene assigned.
- 0.37901 L-Glutamate + 5e-05 NADH + 0.00215 NAD+ + 38.1821 H2O + 45.7266 ATP + 0.1607 L-Glutamine + 5e-05 Acetyl-CoA + 6e-06 CoA + 0.0004 NADPH + 0.00013 NADP+ + 0.28334 L-Aspartate + 0.001 AMP + 0.21594 L-Arginine + 3e-06 Succinyl-CoA + 0.43881 L-Lysine + 0.25236 L-Threonine + 0.32982 L-Serine + 0.03107 L-Tryptophan + 0.15598 L-Phenylalanine + 0.43019 L-Isoleucine + 0.36104 L-Valine + 0.42814 L-Leucine + 0.03231 L-Cysteine + 0.3208 L-Alanine + 5e-05 [2Fe-2S] iron-sulfur cluster + 5e-05 acyl carrier protein + 0.14595 L-Methionine + 0.27238 L-Asparagine + 0.32163 Glycine + 0.082 L-Histidine + 0.15415 L-Proline + 0.12909 L-Tyrosine + 0.03847 dATP + 0.01123 dCTP + 0.01123 dGTP + 0.03847 dTTP + 0.126 CTP + 0.203 GTP + 0.136 UTP + 5e-05 Thiamine diphosphate → 45.5608 H+ + 45.5608 ADP + 45.5608 Phosphate + 0.7302 Diphosphate in the sulcia. Biomass objective function, no gene assigned.
- L-Glutamate + Oxaloacetate ⇌ 2-Oxoglutarate + L-Aspartate in the sulcia. aspartate transaminase, no gene assigned.
- L-Glutamate + N-Succinyl-2-L-amino-6-oxoheptanedioate ⇌ 2-Oxoglutarate + N-Succinyl-LL-2,6-diaminoheptanedioate in the sulcia. succinyldiaminopimelate transaminase, no gene assigned.
- L-Glutamate + Phenylpyruvate ⇌ 2-Oxoglutarate + L-Phenylalanine in the sulcia. phenylalanine transaminase, no gene assigned.
- L-Glutamate + 3-Methyl-2-oxobutanoate ⇌ 2-Oxoglutarate + L-Valine in the sulcia. valine transaminase, no gene assigned.
- CoA + 2-Oxoglutarate + ferredoxin (oxidized form 4:2) → H+ + Succinyl-CoA + CO2 + ferredoxin (reduced form 4:2) in the sulcia. 2-oxoglutarate ferredoxin oxidoreductase, no gene assigned.
- H2O + 2,3,4,5-Tetrahydrodipicolinate + Succinyl-CoA → CoA + N-Succinyl-2-L-amino-6-oxoheptanedioate in the sulcia. tetrahydrodipicolinate succinylase, no gene assigned.
- ADP + Phosphate + Succinyl-CoA ⇌ ATP + CoA + Succinate in the sulcia. succinyl-CoA synthetase (ADP-forming), no gene assigned.
- NAD+ + CoA + 2-Oxoglutarate → NADH + Succinyl-CoA + CO2 in the sulcia. 2-Oxogluterate dehydrogenase, no gene assigned.
- H2O + N-Succinyl-LL-2,6-diaminoheptanedioate → LL-2,6-Diaminoheptanedioate + Succinate in the sulcia. succinyl-diaminopimelate desuccinylase, no gene assigned.
- LL-2,6-Diaminoheptanedioate ⇌ meso-2,6-Diaminoheptanedioate in the sulcia. diaminopimelate epimerase, no gene assigned.
- H+ + meso-2,6-Diaminoheptanedioate → CO2 + L-Lysine in the sulcia. diaminopimelate decarboxylase, no gene assigned.
- ATP + L-Aspartate ⇌ ADP + 4-Phospho-L-aspartate in the sulcia. aspartate kinase, no gene assigned.
- H+ + NADPH + 4-Phospho-L-aspartate ⇌ Phosphate + NADP+ + L-Aspartate 4-semialdehyde in the sulcia. aspartate-semialdehyde dehydrogenase, no gene assigned.
- L-Aspartate 4-semialdehyde + Pyruvate → H+ + 2 H2O + 2,3-Dihydrodipicolinate in the sulcia. dihydrodipicolinate synthase, no gene assigned.
- H+ + NADPH + 2,3-Dihydrodipicolinate → NADP+ + 2,3,4,5-Tetrahydrodipicolinate in the sulcia. dihydrodipicolinate reductase (NADPH), no gene assigned.
- H+ + NADPH + L-Aspartate 4-semialdehyde ⇌ NADP+ + L-Homoserine in the sulcia. homoserine dehydrogenase (NADPH), no gene assigned.
- ATP + L-Homoserine → H+ + ADP + O-Phospho-L-homoserine in the sulcia. homoserine kinase, no gene assigned.
- H2O + O-Phospho-L-homoserine → Phosphate + L-Threonine in the sulcia. threonine synthase, no gene assigned.
- L-Threonine → 2-Oxobutanoate + Ammonium in the sulcia. L-threonine deaminase, no gene assigned.
- H+ + Pyruvate + 2-Oxobutanoate → CO2 + (S)-2-Aceto-2-hydroxybutanoate in the sulcia. 2-aceto-2-hydroxybutanoate synthase, no gene assigned.
- H+ + NADPH + (S)-2-Aceto-2-hydroxybutanoate ⇌ NADP+ + (R)-2,3-Dihydroxy-3-methylpentanoate in the sulcia. ketol-acid reductoisomerase (2-Acetolactate), no gene assigned.
- (R)-2,3-Dihydroxy-3-methylpentanoate → H2O + (S)-3-Methyl-2-oxopentanoate in the sulcia. Dihydroxy-acid dehydratase (2,3-dihydroxy-3 DASH Methylpentanoate), no gene assigned.
- L-Glutamate + (S)-3-Methyl-2-oxopentanoate → 2-Oxoglutarate + L-Isoleucine in the sulcia. isoleucine transaminase, no gene assigned.
- L-Glutamate + 4-Methyl-2-oxopentanoate → 2-Oxoglutarate + L-Leucine in the sulcia. leucine transaminase (irreversible), no gene assigned.
- H+ + H2O + 1-Pyrroline-5-carboxylate → L-Glutamate 5-semialdehyde in the sulcia. Glutamate semialdehyde conversion, no gene assigned. Closed in the default model.
- H2O + 2 ATP + L-Glutamine + Bicarbonate → L-Glutamate + 2 H+ + 2 ADP + Carbamoyl phosphate + Phosphate in the sulcia. carbamoyl-phosphate synthase (glutamine-hydrolysing), no gene assigned.
- ATP + alpha-D-Ribose 5-phosphate → H+ + AMP + 5-Phospho-alpha-D-ribose 1-diphosphate in the sulcia. phosphoribosylpyrophosphate synthetase, no gene assigned.
- 5-Phospho-alpha-D-ribose 1-diphosphate + Anthranilate → Diphosphate + N-(5-Phospho-D-ribosyl)anthranilate in the sulcia. anthranilate phosphoribosyltransferase, no gene assigned.
- N-(5-Phospho-D-ribosyl)anthranilate → 1-(2-Carboxyphenylamino)-1-deoxy-D-ribulose 5-phosphate in the sulcia. phosphoribosylanthranilate isomerase (irreversible), no gene assigned.
- H+ + 1-(2-Carboxyphenylamino)-1-deoxy-D-ribulose 5-phosphate → H2O + CO2 + C-(3-Indolyl)-glycerol 3-phosphate in the sulcia. indole-3-glycerol-phosphate synthase, no gene assigned.
- C-(3-Indolyl)-glycerol 3-phosphate + L-Serine → H2O + Glyceraldehyde 3-phosphate + L-Tryptophan in the sulcia. tryptophan synthase (indoleglycerol phosphate), no gene assigned.
- D-Fructose 1,6-bisphosphate ⇌ Glyceraldehyde 3-phosphate + Dihydroxyacetone phosphate in the sulcia. fructose-bisphosphate aldolase, no gene assigned.
- Sedoheptulose 1,7-bisphosphate ⇌ D-Erythrose 4-phosphate + Dihydroxyacetone phosphate in the sulcia. Sedoheptulose 1,7-bisphosphate D-glyceraldehyde-3-phosphate-lyase, no gene assigned.
- H2O + D-Erythrose 4-phosphate + Phosphoenolpyruvate → Phosphate + 2-Dehydro-3-deoxy-D-arabino-heptonate 7-phosphate in the sulcia. 3-deoxy-D-arabino-heptulosonate 7-phosphate synthetase, no gene assigned.
- 2-Dehydro-3-deoxy-D-arabino-heptonate 7-phosphate → Phosphate + 3-Dehydroquinate in the sulcia. 3-dehydroquinate synthase, no gene assigned.
- 3-Dehydroquinate → H2O + 3-Dehydroshikimate in the sulcia. 3-dehydroquinate dehydratase, irreversible, no gene assigned.
- H+ + NADPH + 3-Dehydroshikimate ⇌ NADP+ + Shikimate in the sulcia. shikimate dehydrogenase, no gene assigned.
- ATP + Shikimate → H+ + ADP + Shikimate 5-phosphate in the sulcia. shikimate kinase, no gene assigned.
- Phosphoenolpyruvate + Shikimate 5-phosphate ⇌ Phosphate + 5-O-(1-Carboxyvinyl)-3-phosphoshikimate in the sulcia. 3-phosphoshikimate 1-carboxyvinyltransferase, no gene assigned.
- 5-O-(1-Carboxyvinyl)-3-phosphoshikimate → Phosphate + Chorismate in the sulcia. chorismate synthase, no gene assigned.
- L-Glutamine + Chorismate → L-Glutamate + H+ + Pyruvate + Anthranilate in the sulcia. anthranilate synthase, no gene assigned.
- H+ + 2 Pyruvate → CO2 + (S)-2-Acetolactate in the sulcia. acetolactate synthase, no gene assigned.
- H+ + NADPH + (S)-2-Acetolactate ⇌ NADP+ + (R)-2,3-Dihydroxy-3-methylbutanoate in the sulcia. ketol-acid reductoisomerase (2,3-dihydroxy-3-methylbutanoate), no gene assigned.
- (R)-2,3-Dihydroxy-3-methylbutanoate → H2O + 3-Methyl-2-oxobutanoate in the sulcia. dihydroxy-acid dehydratase (2,3-dihydroxy-3 DASH Methylbutanoate), no gene assigned.
- H2O + Acetyl-CoA + 3-Methyl-2-oxobutanoate → H+ + CoA + 3-Carboxy-3-hydroxy-4-methylpentanoate in the sulcia. 2-isopropylmalate synthase, no gene assigned.
- 3-Carboxy-3-hydroxy-4-methylpentanoate ⇌ H2O + 2-Isopropylmaleate in the sulcia. 2-isopropylmalate hydratase, no gene assigned.
- H2O + 2-Isopropylmaleate ⇌ 3-Carboxy-2-hydroxy-4-methylpentanoate in the sulcia. 3-isopropylmalate dehydratase, no gene assigned.
- NAD+ + 3-Carboxy-2-hydroxy-4-methylpentanoate → H+ + NADH + 3-Carboxy-4-methyl-2-oxopentanoate in the sulcia. 3-isopropylmalate dehydrogenase, no gene assigned.
- H+ + 3-Carboxy-4-methyl-2-oxopentanoate → CO2 + 4-Methyl-2-oxopentanoate in the sulcia. 2-Oxo-4-methyl-3-carboxypentanoate decarboxylation, no gene assigned.
- NAD+ + CoA + Pyruvate → NADH + Acetyl-CoA + CO2 in the sulcia. pyruvate dehydrogenase, no gene assigned.
- Phosphate + Acetyl-CoA ⇌ CoA + Acetyl phosphate in the sulcia. phosphotransacetylase, no gene assigned.
- Chorismate → Prephenate in the sulcia. chorismate mutase, no gene assigned.
- H+ + Prephenate → H2O + CO2 + Phenylpyruvate in the sulcia. prephenate dehydratase, no gene assigned.
- Glyceraldehyde 3-phosphate + Sedoheptulose 7-phosphate ⇌ D-Erythrose 4-phosphate + D-Fructose 6-phosphate in the sulcia. transaldolase, no gene assigned.
- D-Erythrose 4-phosphate + D-Xylulose 5-phosphate ⇌ Glyceraldehyde 3-phosphate + D-Fructose 6-phosphate in the sulcia. transketolase, no gene assigned.
- ATP + D-Fructose 6-phosphate → H+ + ADP + D-Fructose 1,6-bisphosphate in the sulcia. phosphofructokinase, no gene assigned.
- NAD+ + Phosphate + Glyceraldehyde 3-phosphate ⇌ H+ + NADH + 3-Phospho-D-glyceroyl phosphate in the sulcia. glyceraldehyde-3-phosphate dehydrogenase, no gene assigned.
- alpha-D-Ribose 5-phosphate + D-Xylulose 5-phosphate ⇌ Glyceraldehyde 3-phosphate + Sedoheptulose 7-phosphate in the sulcia. transketolase, no gene assigned.
- ATP + Sedoheptulose 7-phosphate → H+ + ADP + Sedoheptulose 1,7-bisphosphate in the sulcia. phosphofructokinase (s7p), no gene assigned.
- C-(3-Indolyl)-glycerol 3-phosphate → Glyceraldehyde 3-phosphate + Indole in the sulcia. tryptophan synthase (indoleglycerol phosphate), no gene assigned.
- L-Serine + Indole → H2O + L-Tryptophan in the sulcia. tryptophan synthase (indole), no gene assigned.
- 2-Octaprenyl-6-methoxy-1,4-benzoquinol + S-Adenosyl-L-methionine → H+ + 2-Octaprenyl-3-methyl-6-methoxy- 1,4-benzoquinol + S-Adenosyl-L-homocysteine in the sulcia. 2-Octaprenyl-6-methoxy-benzoquinol methylase, no gene assigned.
- Farnesyl diphosphate + 5 Isopentenyl diphosphate → 5 Diphosphate + all-trans-Octaprenyl diphosphate in the sulcia. Octaprenyl pyrophosphate synthase, no gene assigned.
- H+ + all-trans-Octaprenyl diphosphate + 1,4-Dihydroxy-2-naphthoate → Diphosphate + CO2 + 2-Demethylmenaquinol 8 in the sulcia. 1,4-dihydroxy-2-naphthoate octaprenyltransferase, no gene assigned.
- S-Adenosyl-L-methionine + 2-Demethylmenaquinol 8 → H+ + S-Adenosyl-L-homocysteine + Menaquinol 8 in the sulcia. S-adenosylmethione:2-demthylmenaquinole methyltransferase (menaquinone 8), no gene assigned.
- NADP+ + L-Malate → NADPH + Pyruvate + CO2 in the sulcia. malic enzyme (NADP), no gene assigned.
- H+ + NADH + Ubiquinone-8 → NAD+ + Ubiquinol-8 in the sulcia. NADH dehydrogenase (ubiquinone-8 ), no gene assigned.
- H+ + NADPH + Oxidized thioredoxin → NADP+ + Reduced thioredoxin in the sulcia. thioredoxin reductase (NADPH), no gene assigned.
- H+ + Malonyl-[acyl-carrier protein] + Octanoyl-ACP (n-C8:0ACP) → CO2 + 3-Oxodecanoyl-[acyl-carrier protein] + acyl carrier protein in the sulcia. 3-oxoacyl-[acyl-carrier-protein] synthase (n-C10:0), no gene assigned.
- H+ + Octanoyl-ACP (n-C8:0ACP) → acyl carrier protein + octanoate (protein bound) in the sulcia. Lipoyl(octanoyl) transferase, no gene assigned.
- H+ + NAD+ + [4Fe-4S] iron-sulfur cluster + 2 S-Adenosyl-L-methionine + octanoate (protein bound) → NADH + [2Fe-2S] iron-sulfur cluster + 2 Fe2+ + 2 5-Deoxyadenosine + lipoate (protein bound) + 2 L-Methionine in the sulcia. Lipoate synthase, no gene assigned.
- H2O + ATP + 2 SufSE with bound sulfur + SufBCD with bound [2Fe-2S] cluster + FADH2 + 2 Fe2+ → 7 H+ + ADP + Phosphate + 2 SufSE sulfur acceptor complex + FAD + SufBCD with two bound [2Fe-2S] clusters in the sulcia. SUF [2Fe-2S] Synthesis II, no gene assigned.
- 2 H+ + FADH2 + SufBCD with two bound [2Fe-2S] clusters → FAD + SufBCD with bound [4Fe-4S] cluster in the sulcia. SUF [4Fe-4S] Reduction, no gene assigned.
- 4 H+ + SufBCD with bound [4Fe-4S] cluster → SufBCD scaffold complex + [4Fe-4S] iron-sulfur cluster in the sulcia. SUF [4Fe-4S] Transfer, no gene assigned.
- H2O + ATP + SufSE with bound sulfur + [2Fe-1S] desulfurated iron-sulfur cluster + SufBCD scaffold complex → 5 H+ + ADP + Phosphate + SufSE sulfur acceptor complex + SufBCD with bound [2Fe-2S] cluster in the sulcia. SUF [2Fe-2S] regeneration, no gene assigned.
- 4 H+ + SufBCD with bound [2Fe-2S] cluster → SufBCD scaffold complex + [2Fe-2S] iron-sulfur cluster in the sulcia. SUF [2Fe-2S] Transfer, no gene assigned.
- H2O + ATP + 2 SufSE with bound sulfur + SufBCD scaffold complex + FADH2 + 2 Fe2+ → 7 H+ + ADP + Phosphate + 2 SufSE sulfur acceptor complex + SufBCD with bound [2Fe-2S] cluster + FAD in the sulcia. SUF [2Fe-2S] Synthesis, no gene assigned.
- L-Cysteine + SufSE sulfur acceptor complex → L-Alanine + SufSE with bound sulfur in the sulcia. SUF Cysteine desulfuration, no gene assigned.
- Hydroxymethylbilane → H2O + Uroporphyrinogen III in the hodgkinia. uroporphyrinogen-III synthase, no gene assigned.
- Uroporphyrinogen III + 2 S-Adenosyl-L-methionine → 2 S-Adenosyl-L-homocysteine + dihydrosirohydrochlorin + H+ in the hodgkinia. uroporphyrinogen methyltransferase, no gene assigned.
- S-Adenosyl-L-methionine + dihydrosirohydrochlorin → S-Adenosyl-L-homocysteine + H+ + Precorrin 3 A in the hodgkinia. precorrin-2 C20-methyltransferase, no gene assigned.
- H+ + Precorrin 3 A + 0.5 O2 → Precorrin 3B in the hodgkinia. precorrin-3B synthase, no gene assigned.
- S-Adenosyl-L-methionine + Precorrin 3B → S-Adenosyl-L-homocysteine + 3 H+ + Precorrin 4 in the hodgkinia. precorrin-3B C17-methyltransferase, no gene assigned.
- S-Adenosyl-L-methionine + Precorrin 4 → S-Adenosyl-L-homocysteine + H+ + Precorrin 5 in the hodgkinia. precorrin-4 C11-methyltransferase, no gene assigned.
- H2O + S-Adenosyl-L-methionine + Precorrin 5 → S-Adenosyl-L-homocysteine + H+ + Acetate + Precorrin 6A in the hodgkinia. precorrin-6A synthase (deacetylating), no gene assigned.
- H+ + Precorrin 6A + NADPH → NADP+ + Precorrin 6B in the hodgkinia. precorrin-6A reductase, no gene assigned.
- 2 S-Adenosyl-L-methionine + Precorrin 6B → 2 S-Adenosyl-L-homocysteine + 2 H+ + CO2 + Precorrin 8 in the hodgkinia. precorrin-6Y C5,15-methyltransferase (decarboxylating), no gene assigned.
- H+ + Precorrin 8 → Hydrogenobyrinate in the hodgkinia. precorrin-8X methylmutase, no gene assigned.
- H2O + Hydrogenobyrinate + 2 ATP + 2 L-Glutamine → H+ + 2 ADP + 2 L-Glutamate + Hydrogenobyrinate a,c diamide + Diphosphate in the hodgkinia. hydrogenobyrinic acid a,c-diamide synthase (glutamine-hydrolysing), no gene assigned.
- ATP + L-Glutamate + tRNA (Glu) → Diphosphate + AMP + L-Glutamyl-tRNA(Glu) in the hodgkinia. Glutamyl-tRNA synthetase, no gene assigned.
- L-Glutamate + 3-(Imidazol-4-yl)-2-oxopropyl phosphate → 2-Oxoglutarate + L-Histidinol phosphate in the hodgkinia. histidinol-phosphate transaminase, no gene assigned.
- H2O + L-Histidinol phosphate → Phosphate + L-Histidinol in the hodgkinia. histidinol-phosphatase, no gene assigned.
- H2O + L-Histidinol + 2 NAD+ → 3 H+ + L-Histidine + 2 NADH in the hodgkinia. histidinol dehydrogenase, no gene assigned.
- 44.7764 H2O + 0.0004 NADPH + 0.00013 NADP+ + 45.7266 ATP + 0.1607 L-Glutamine + 0.37901 L-Glutamate + 0.25236 L-Threonine + 0.203 GTP + 0.001 Adenosylcobalamin + 0.001 AMP + 0.001 Riboflavin + 5e-05 Acetyl-CoA + 0.32982 L-Serine + 6e-06 CoA + 0.03231 L-Cysteine + 0.00215 NAD+ + 0.082 L-Histidine + 5e-05 NADH + 0.14595 L-Methionine + 0.3208 L-Alanine + 0.21594 L-Arginine + 0.27238 L-Asparagine + 0.28334 L-Aspartate + 0.32163 Glycine + 0.43019 L-Isoleucine + 0.42814 L-Leucine + 0.43881 L-Lysine + 0.15598 L-Phenylalanine + 0.15415 L-Proline + 0.03107 L-Tryptophan + 0.12909 L-Tyrosine + 0.36104 L-Valine + 0.02663 dATP + 0.02305 dCTP + 0.02305 dGTP + 0.02663 dTTP + 0.126 CTP + 0.136 UTP → 45.5608 H+ + 45.5608 ADP + 0.7302 Diphosphate + 45.5608 Phosphate in the hodgkinia. Biomass objective function, no gene assigned.
- H2O + ATP + Hydrogenobyrinate a,c diamide + Co2+ → 2 H+ + ADP + Cob(II)yrinate a,c diamide + Phosphate in the hodgkinia. cobaltochelatase, no gene assigned.
- 2 Cob(II)yrinate a,c diamide + Reduced FMN → 2 H+ + 2 Cob(I)yrinate a,c diamide + FMN in the hodgkinia. Cob(II)yrinic acid a,c-diamide reductase (fmn-dependent), no gene assigned.
- H+ + ATP + Cob(I)yrinate a,c diamide → Adenosyl cobyrinate diamide + Inorganic triphosphate in the hodgkinia. cob(I)yrinic acid a,c-diamide adenosyltransferase, no gene assigned.
- 4 H2O + 4 ATP + 4 L-Glutamine + Adenosyl cobyrinate diamide → 4 H+ + 4 ADP + 4 L-Glutamate + 4 Phosphate + Adenosyl cobyrinate hexaamide, Adenosylcobyric acid in the hodgkinia. adenosylcobyric acid synthase (glutamine-hydrolysing), no gene assigned.
- ATP + Adenosyl cobyrinate hexaamide, Adenosylcobyric acid + D-1-Aminopropan-2-ol O-phosphate → H+ + ADP + Phosphate + Adenosyl cobinamide phosphate in the hodgkinia. adenosylcobinamide-phosphate synthase, no gene assigned.
- H+ + Adenosyl cobinamide phosphate + GTP → Diphosphate + Adenosine-GDP-cobinamide in the hodgkinia. Adenosyl cobinamide phosphate guanyltransferase, no gene assigned.
- Adenosine-GDP-cobinamide + N1-(alpha-D-ribosyl)-5,6-dimethylbenzimidazole → H+ + Adenosylcobalamin + GMP in the hodgkinia. Adenosylcobalamin 5'-phosphate synthase, no gene assigned.
- ATP + L-Threonine → H+ + ADP + L-Threonine O-3-phosphate in the hodgkinia. L threonine kinase, no gene assigned.
- H+ + L-Threonine O-3-phosphate → CO2 + D-1-Aminopropan-2-ol O-phosphate in the hodgkinia. L threonine phosphate decarboxylase, no gene assigned.
- ATP + Adenosyl cobinamide → H+ + ADP + Adenosyl cobinamide phosphate in the hodgkinia. Adenosyl cobinamide kinase, no gene assigned.
- O2 + Reduced FMN → H2O + 5,6-Dimethylbenzimidazole + D-Erythrose 4-phosphate in the hodgkinia. 5,6-dimethylbenzimidazole synthase, no gene assigned.
- 5,6-Dimethylbenzimidazole + Nicotinate D-ribonucleotide → H+ + N1-(5-Phospho-alpha-D-ribosyl)-5,6-dimethylbenzimidazole + Nicotinate in the hodgkinia. Nicotinate-nucleotide dimethylbenzimidazole phosphoribosyltransferase, no gene assigned.
- H2O + N1-(5-Phospho-alpha-D-ribosyl)-5,6-dimethylbenzimidazole → Phosphate + N1-(alpha-D-ribosyl)-5,6-dimethylbenzimidazole in the hodgkinia. Alpha-ribazole 5-phosphate phosphatase, no gene assigned.
- 3 H2O + GTP → 2 H+ + Diphosphate + 2,5-Diamino-6-(ribosylamino)-4-(3H)-pyrimidinone 5-phosphate + Formate in the hodgkinia. GTP cyclohydrolase II (25drapp), no gene assigned.
- H2O + H+ + 2,5-Diamino-6-(ribosylamino)-4-(3H)-pyrimidinone 5-phosphate → 5-Amino-6-(5-phosphoribosylamino)uracil + Ammonium in the hodgkinia. diaminohydroxyphosphoribosylaminopryrimidine deaminase (25drapp), no gene assigned.
- H+ + NADPH + 5-Amino-6-(5-phosphoribosylamino)uracil → NADP+ + 5-Amino-6-(5-phosphoribitylamino)uracil in the hodgkinia. 5-amino-6-(5-phosphoribosylamino)uracil reductase, no gene assigned.
- H2O + 5-Amino-6-(5-phosphoribitylamino)uracil → Phosphate + 4-(1-D-Ribitylamino)-5-aminouracil in the hodgkinia. pyrimidine phosphatase, no gene assigned.
- 4-(1-D-Ribitylamino)-5-aminouracil + 3,4-dihydroxy-2-butanone 4-phosphate → 2 H2O + Phosphate + 6,7-Dimethyl-8-(1-D-ribityl)lumazine in the hodgkinia. riboflavin synthase (6,7-dimethyl-8-ribityllumazine synthase), no gene assigned.
- 2 6,7-Dimethyl-8-(1-D-ribityl)lumazine → 4-(1-D-Ribitylamino)-5-aminouracil + Riboflavin in the hodgkinia. riboflavin synthase, no gene assigned.
- D-Ribulose 5-phosphate → H+ + Formate + 3,4-dihydroxy-2-butanone 4-phosphate in the hodgkinia. 3,4-Dihydroxy-2-Butanone-4-phosphate synthase, no gene assigned.
- Acetyl-CoA + L-Serine → O-Acetyl-L-serine + CoA in the hodgkinia. serine O-acetyltransferase, no gene assigned.
- Hydrogen sulfide + O-Acetyl-L-serine → H+ + Acetate + L-Cysteine in the hodgkinia. cysteine synthase, no gene assigned.
- ATP + alpha-D-Ribose 5-phosphate ⇌ H+ + AMP + 5-Phospho-alpha-D-ribose 1-diphosphate in the hodgkinia. phosphoribosylpyrophosphate synthetase, no gene assigned.
- ATP + 5-Phospho-alpha-D-ribose 1-diphosphate → Diphosphate + 1-(5-Phosphoribosyl)-ATP in the hodgkinia. ATP phosphoribosyltransferase, no gene assigned.
- H2O + 1-(5-Phosphoribosyl)-ATP → H+ + Diphosphate + 1-(5-Phosphoribosyl)-AMP in the hodgkinia. phosphoribosyl-ATP pyrophosphatase, no gene assigned.
- H2O + 1-(5-Phosphoribosyl)-AMP → 1-(5-Phosphoribosyl)-5-[(5-phosphoribosylamino)methylideneamino]imidazole-4-carboxamide in the hodgkinia. phosphoribosyl-AMP cyclohydrolase, no gene assigned.
- 1-(5-Phosphoribosyl)-5-[(5-phosphoribosylamino)methylideneamino]imidazole-4-carboxamide ⇌ 5-[(5-phospho-1-deoxyribulos-1-ylamino)methylideneamino]-1-(5-phosphoribosyl)imidazole-4-carboxamide in the hodgkinia. 1-(5-phosphoribosyl)-5-[(5-phosphoribosylamino)methylideneamino)imidazole-4-carboxamide isomerase, no gene assigned.
- L-Glutamine + 5-[(5-phospho-1-deoxyribulos-1-ylamino)methylideneamino]-1-(5-phosphoribosyl)imidazole-4-carboxamide → H+ + L-Glutamate + 5-Amino-1-(5-Phospho-D-ribosyl)imidazole-4-carboxamide + D-erythro-1-(Imidazol-4-yl)glycerol 3-phosphate in the hodgkinia. Imidazole-glycerol-3-phosphate synthase, no gene assigned.
- D-erythro-1-(Imidazol-4-yl)glycerol 3-phosphate → H2O + 3-(Imidazol-4-yl)-2-oxopropyl phosphate in the hodgkinia. imidazoleglycerol-phosphate dehydratase, no gene assigned.
- H2O + L-Cystathionine → Ammonium + L-Homocysteine + Pyruvate in the hodgkinia. cystathionine b-lyase, no gene assigned.
- L-Homocysteine + 5-Methyltetrahydrofolate → H+ + L-Methionine + 5,6,7,8-Tetrahydrofolate in the hodgkinia. methionine synthase, no gene assigned.
- 2 H+ + NADH + 5,10-Methylenetetrahydrofolate → NAD+ + 5-Methyltetrahydrofolate in the hodgkinia. 5,10-methylenetetrahydrofolate reductase (NADH), no gene assigned.
- H2O + GTP + ATP + Sulfate → Phosphate + Diphosphate + Adenosine 5'-phosphosulfate + GDP in the neotibicen. Sulfate adenyltransferase, no gene assigned.
- ATP + Adenosine 5'-phosphosulfate → H+ + ADP + 3-Phosphoadenylyl sulfate in the neotibicen. adenylyl-sulfate kinase, no gene assigned.
- H2O + 3-Phosphoadenylyl sulfate → Phosphate + Adenosine 5'-phosphosulfate in the neotibicen. 3'-phospho-5'-adenylyl sulfate 3'-phosphohydrolase, no gene assigned.
- H2O + Adenosine 3,5-bisphosphate → Phosphate + AMP in the neotibicen. 3',5'-bisphosphate nucleotidase, no gene assigned.
- L-Threonine → Ammonium + 2-Oxobutanoate in the neotibicen. L-threonine deaminase, no gene assigned.
- H2O + L-Cystathionine ⇌ Ammonium + L-Cysteine + 2-Oxobutanoate in the neotibicen. cystathionine g-lyase, no gene assigned.
- L-Cysteine + CTP + D-4-Phosphopantothenate → H+ + Diphosphate + N-((R)-4-Phosphopantothenoyl)-L-cysteine + CMP in the neotibicen. phosphopantothenate-cysteine ligase (ctp), no gene assigned.
- H+ + N-((R)-4-Phosphopantothenoyl)-L-cysteine → CO2 + Pantetheine 4-phosphate in the neotibicen. phosphopantothenoylcysteine decarboxylase, no gene assigned.
- H+ + ATP + Pantetheine 4-phosphate → Diphosphate + Dephospho-CoA in the neotibicen. pantetheine-phosphate adenylyltransferase, no gene assigned.
- ATP + Dephospho-CoA → H+ + ADP + CoA in the neotibicen. dephospho-CoA kinase, no gene assigned.
- L-Cysteine + ATP + D-4-Phosphopantothenate → H+ + AMP + Diphosphate + N-((R)-4-Phosphopantothenoyl)-L-cysteine in the neotibicen. phosphopantothenate-cysteine ligase (atp), no gene assigned.
- L-Cysteine + L-Glutamate + ATP → H+ + Phosphate + ADP + gamma-L-Glutamyl-L-cysteine in the neotibicen. glutamate---cysteine ligase, no gene assigned.
- Glycine + ATP + gamma-L-Glutamyl-L-cysteine → H+ + Phosphate + ADP + Reduced glutathione in the neotibicen. glutathione synthetase, no gene assigned.
- Hydrogen peroxide + 2 Reduced glutathione → 2 H2O + Oxidized glutathione in the neotibicen. Glutathione peridoxase, no gene assigned.
- H2O + Reduced glutathione → L-Glutamate + Cys-Gly in the neotibicen. Gamma glutamyltransferase, no gene assigned.
- L-Glutamate + Pyruvate ⇌ L-Alanine + 2-Oxoglutarate in the neotibicen. L-alanine transaminase, no gene assigned.
- L-Glutamate + L-Glutamate 5-semialdehyde ⇌ 2-Oxoglutarate + Ornithine in the neotibicen. ornithine transaminase, no gene assigned.
- L-Glutamate + Oxaloacetate ⇌ L-Aspartate + 2-Oxoglutarate in the neotibicen. aspartate transaminase, no gene assigned.
- H+ + L-Glutamine + NADPH + 2-Oxoglutarate → 2 L-Glutamate + NADP+ in the neotibicen. glutamate synthase (NADPH), no gene assigned.
- L-Glutamate + ATP → ADP + L-Glutamate 5-phosphate in the neotibicen. glutamate 5-kinase, no gene assigned.
- H+ + NADPH + L-Glutamate 5-phosphate → Phosphate + NADP+ + L-Glutamate 5-semialdehyde in the neotibicen. glutamate-5-semialdehyde dehydrogenase, no gene assigned.
- H+ + H2O + 1-Pyrroline-5-carboxylate ⇌ L-Glutamate 5-semialdehyde in the neotibicen. Glutamate semialdehyde conversion, no gene assigned.
- 2 H+ + L-Glutamate + NADH ⇌ H2O + NAD+ + L-Glutamate 5-semialdehyde in the neotibicen. Glutamate 5 semialdehyde dehydrogenase, no gene assigned.
- H2O + L-Glutamate + NADP+ → H+ + Ammonium + NADPH + 2-Oxoglutarate in the neotibicen. glutamate dehydrogenase [NAD(P)+], no gene assigned.